Target: alpha glucosidase
Class: enzyme
Family: Glycosidases
Genes: human GAA; mouse Gaa; rat Gaa

Ligands:
1. Approved drug: migalastat (inhibitor, binding; pIC50 7.4; human; PMID 10866822)
2. Approved drug: miglitol (inhibitor, inhibition; pIC50 6.5; human; PMID 18595718)
3. 1-deoxynojirimycin (inhibitor, inhibition; pKi 6.8; human)
4. trilobatin (inhibitor, inhibition; pIC50 3.6; PMID 34989743)